# Myasthenia Gravis, Generalized
Organism: Homo sapiens
Source: DisGeNet, disease

Members (6):
CFB, FAS, HLA-B, HLA-DPB1, MUSK, POMC